A KEGG ortholog group

[Functional classification]
- KEGG Orthology (KO) > Not Included in Pathway or Brite > Unclassified: signaling and cellular processes > Signaling proteins

This ortholog is disco-interacting protein 2 homolog C.
KEGG ortholog K24909
Symbol: DIP2C

[Genes in model organisms]
- Homo sapiens (human): DIP2C
- Mus musculus (house mouse): Dip2c
- Drosophila melanogaster (fruit fly): DIP2
- Caenorhabditis elegans (nematode): dip-2
- Saccharomyces cerevisiae (budding yeast): CMR2
- Rattus norvegicus (rat): Dip2c
- Danio rerio (zebrafish): dip2ca, dip2cb
- Schizosaccharomyces pombe (fission yeast): cmr2
